Organism: Homo sapiens

Steps (the source gives no order):

1. Association of CCT/TriC with sphingosine kinase 1
Inputs: CCT/TRiC:ADP + SPHK1
Outputs: CCT/TRiC:ADP:Sphingosine kinase 1
Compartment: cytosol
CCT/TRiC facilitates folding of newly translated SK1 into its mature active form (Zebol et al., 2008)
Where:
  CCT/TRiC:ADP = complex of CCT8, CCT4, TCP1, 8 ADP, CCT7, CCT3, CCT6, CCT5, CCT2
  CCT6 = any of CCT6A, CCT6B
  CCT/TRiC:ADP:Sphingosine kinase 1 = complex of CCT/TRiC:ADP, SPHK1
Evidence (PubMed): 18775504

2. Association of CCT/TriC with other substrates during biosynthesis (unknown chaperone)
Inputs: CCT/TRiC:ADP + unfolded CCT/TRiC substrate candidates
Outputs: CCT/TRiC:substrate complex
Compartment: cytosol
A combination of proteomic and bioinformatics analyses of TRiC substrates has revealed that they have complex topologies that are slow folding and aggregation prone (Yam et al., 2008). These substrates are also enriched in proteins that belong to oligomeric assemblies suggesting that TRiC plays a role in promoting complex assembly (Yam et al., 2008). Two possible mechanisms describing the role of TriC have been suggested (Yam et al., 2008). The processes of TRiC-mediated folding and assembly could be directly coupled, or TRiC could fold monomeric subunits and hold them in an assembly-competent state until they associate with the appropriate partner subunits. The complete list of TriC subsrates is not yet known. Many of its substrates that are targeted during biosynthesis are conserved between mammals and yeast (Yam et al. 2008).
Where:
  unfolded CCT/TRiC substrate candidates = any of Unfolded HDAC3, Unfolded p53 (TP53), Unfolded STAT3, Unfolded DCAF7, Unfolded TCAB1 (WRAP53), Unfolded CCNE, KIFC3-2, ARFGEF2, XRN2, FBXO6, FKBP9, KIF13A, LONP2(1-852), AP3M1, NOP56, SKIV2L (SKIC2), USP11, FBXW7, FBXL5, FBXO4, FBXW10, FBXW2, FBXW4, FBXW5, FBXW9, FBXL3, Unfolded GBA (GBA1), Unfolded GAPDHS
  Unfolded CCNE = any of Unfolded CCNE1, Unfolded CCNE2
  CCT/TRiC:substrate complex = complex of CCT/TRiC:ADP, unfolded CCT/TRiC substrate candidates
Evidence (PubMed): 25342745, 23747015, 24756126, 25467444, 21098288, 19011634, 12502735, 9819444, 21995946

Participating genes (39): AP3M1, ARFGEF2, CCNE1, CCNE2, CCT2, CCT3, CCT4, CCT5, CCT6A, CCT6B, CCT7, CCT8, DCAF7, FBXL3, FBXL5, FBXO4, FBXO6, FBXW10, FBXW2, FBXW4, FBXW5, FBXW7, FBXW9, FKBP9, GAPDHS, GBA1, HDAC3, KIF13A, KIFC3, LONP2, NOP56, SKIC2, SPHK1, STAT3, TCP1, TP53, USP11, WRAP53, XRN2

Pathway: Association of TriC/CCT with target proteins during biosynthesis
Reactome R-HSA-390471

Parent pathway: Chaperonin-mediated protein folding

TRiC has broad recognition specificities, but in the cell it interacts with only a defined set of substrates (Yam et al. 2008). Many of its substrates that are targeted during biosynthesis are conserved between mammals and yeast (Yam et al. 2008).
Evidence (PubMed): 19011634